Curated chemical-gene interactions, Comparative Toxicogenomics Database (part 24 of 27)
Organism: Mus musculus

- [the compound deficiency co-treated with Choline deficiency co-treated with Folic Acid deficiency] results in increased methylation of TLE1 gene (PMID 20938992)
- [the compound deficiency co-treated with Choline deficiency co-treated with Folic Acid deficiency] results in increased methylation of TLN1 gene (PMID 20938992)
- [the compound deficiency co-treated with Choline deficiency co-treated with Folic Acid deficiency] results in increased expression of TLNRD1 mRNA (PMID 20938992)
- [the compound deficiency co-treated with Choline deficiency co-treated with Folic Acid deficiency] results in increased methylation of TLNRD1 gene (PMID 20938992)
- [the compound deficiency co-treated with Choline deficiency co-treated with Folic Acid deficiency] results in increased expression of TLR1 mRNA (PMID 20938992)
- [the compound deficiency co-treated with Choline deficiency co-treated with Folic Acid deficiency] results in increased expression of TLR4 mRNA (PMID 20938992)
- [the compound deficiency co-treated with Choline deficiency] results in increased expression of TLR4 protein (PMID 22915297)
- Quercetin inhibits the reaction [[the compound deficiency co-treated with Choline deficiency] results in increased expression of TLR4 protein] (PMID 22915297)
- [the compound deficiency co-treated with Choline deficiency co-treated with Folic Acid deficiency] results in increased expression of TLR6 mRNA (PMID 20938992)
- [the compound deficiency co-treated with Choline deficiency co-treated with Folic Acid deficiency] results in increased expression of TLR7 mRNA (PMID 20938992)
- [the compound deficiency co-treated with Choline deficiency co-treated with Folic Acid deficiency] results in increased methylation of TLX1 gene (PMID 20938992)
- [the compound deficiency co-treated with Choline deficiency co-treated with Folic Acid deficiency] results in decreased methylation of TLX2 gene (PMID 20938992)
- [the compound deficiency co-treated with Choline deficiency co-treated with Folic Acid deficiency] results in decreased methylation of TM2D1 gene (PMID 20938992)
- [the compound deficiency co-treated with Choline deficiency co-treated with Folic Acid deficiency] results in increased expression of TM4SF4 mRNA (PMID 20938992)
- [the compound deficiency co-treated with Choline deficiency co-treated with Folic Acid deficiency] results in decreased methylation of and results in increased expression of TM6SF1 (PMID 20938992)
- [the compound deficiency co-treated with Choline deficiency co-treated with Folic Acid deficiency] results in decreased methylation of TM6SF1 gene (PMID 20938992)
- [the compound deficiency co-treated with Choline deficiency co-treated with Folic Acid deficiency] results in increased expression of TM6SF1 mRNA (PMID 20938992)
- [the compound deficiency co-treated with Choline deficiency co-treated with Folic Acid deficiency] results in increased methylation of TMBIM6 gene (PMID 20938992)
- [the compound deficiency co-treated with Choline deficiency co-treated with Folic Acid deficiency] results in increased expression of TMC4 mRNA (PMID 20938992)
- [the compound deficiency co-treated with Choline deficiency co-treated with Folic Acid deficiency] results in increased expression of TMC5 mRNA (PMID 20938992)
- [the compound deficiency co-treated with Choline deficiency co-treated with Folic Acid deficiency] results in increased expression of TMEM100 mRNA (PMID 20938992)
- [the compound deficiency co-treated with Choline deficiency co-treated with Folic Acid deficiency] results in decreased methylation of TMEM106C gene (PMID 20938992)
- [the compound deficiency co-treated with Choline deficiency co-treated with Folic Acid deficiency] results in decreased methylation of TMEM107 gene (PMID 20938992)
- [the compound deficiency co-treated with Choline deficiency co-treated with Folic Acid deficiency] results in increased methylation of TMEM11 gene (PMID 20938992)
- [the compound deficiency co-treated with Choline deficiency co-treated with Folic Acid deficiency] results in decreased methylation of TMEM115 gene (PMID 20938992)
- [the compound deficiency co-treated with Choline deficiency co-treated with Folic Acid deficiency] results in increased expression of TMEM119 mRNA (PMID 20938992)
- [the compound deficiency co-treated with Choline deficiency co-treated with Folic Acid deficiency] results in increased methylation of TMEM121B gene (PMID 20938992)
- [the compound deficiency co-treated with Choline deficiency co-treated with Folic Acid deficiency] results in decreased methylation of TMEM123 gene (PMID 20938992)
- [the compound deficiency co-treated with Choline deficiency co-treated with Folic Acid deficiency] results in increased methylation of TMEM127 gene (PMID 20938992)
- [the compound deficiency co-treated with Choline deficiency co-treated with Folic Acid deficiency] results in increased expression of TMEM130 mRNA (PMID 20938992)
- [the compound deficiency co-treated with Choline deficiency co-treated with Folic Acid deficiency] results in increased expression of TMEM132A mRNA (PMID 20938992)
- [the compound deficiency co-treated with Choline deficiency co-treated with Folic Acid deficiency] results in increased methylation of TMEM134 gene (PMID 20938992)
- [the compound deficiency co-treated with Choline deficiency co-treated with Folic Acid deficiency] results in decreased methylation of TMEM150A gene (PMID 20938992)
- [the compound deficiency co-treated with Choline deficiency co-treated with Folic Acid deficiency] results in increased expression of TMEM151A mRNA (PMID 20938992)
- [the compound deficiency co-treated with Choline deficiency co-treated with Folic Acid deficiency] results in increased methylation of TMEM160 gene (PMID 20938992)
- [the compound deficiency co-treated with Choline deficiency co-treated with Folic Acid deficiency] results in decreased expression of TMEM161A mRNA (PMID 20938992)
- [the compound deficiency co-treated with Choline deficiency co-treated with Folic Acid deficiency] results in increased methylation of TMEM163 gene (PMID 20938992)
- [the compound deficiency co-treated with Choline deficiency co-treated with Folic Acid deficiency] results in increased expression of TMEM165 mRNA (PMID 20938992)
- [the compound deficiency co-treated with Choline deficiency co-treated with Folic Acid deficiency] results in decreased methylation of TMEM168 gene (PMID 20938992)
- [the compound deficiency co-treated with Choline deficiency co-treated with Folic Acid deficiency] results in increased methylation of TMEM178 gene (PMID 20938992)
- [the compound deficiency co-treated with Choline deficiency co-treated with Folic Acid deficiency] results in increased expression of TMEM184C mRNA (PMID 20938992)
- [the compound deficiency co-treated with Choline deficiency co-treated with Folic Acid deficiency] results in decreased methylation of TMEM192 gene (PMID 20938992)
- [the compound deficiency co-treated with Choline deficiency co-treated with Folic Acid deficiency] results in increased expression of TMEM237 mRNA (PMID 20938992)
- [the compound deficiency co-treated with Choline deficiency co-treated with Folic Acid deficiency] results in decreased expression of TMEM33 mRNA (PMID 20938992)
- [the compound deficiency co-treated with Choline deficiency co-treated with Folic Acid deficiency] results in decreased methylation of TMEM39A gene (PMID 20938992)
- [the compound deficiency co-treated with Choline deficiency co-treated with Folic Acid deficiency] results in increased expression of TMEM40 mRNA (PMID 20938992)
- [the compound deficiency co-treated with Choline deficiency co-treated with Folic Acid deficiency] results in increased expression of TMEM43 mRNA (PMID 20938992)
- [the compound deficiency co-treated with Choline deficiency co-treated with Folic Acid deficiency] results in increased expression of TMEM45A mRNA (PMID 20938992)
- [the compound deficiency co-treated with Choline deficiency co-treated with Folic Acid deficiency] results in increased expression of TMEM45B mRNA (PMID 20938992)
- [the compound deficiency co-treated with Choline deficiency co-treated with Folic Acid deficiency] results in increased expression of TMEM47 mRNA (PMID 20938992)
- [the compound deficiency co-treated with Choline deficiency co-treated with Folic Acid deficiency] results in increased methylation of TMEM63A gene (PMID 20938992)
- [the compound deficiency co-treated with Choline deficiency co-treated with Folic Acid deficiency] results in decreased methylation of TMEM65 gene (PMID 20938992)
- [the compound deficiency co-treated with Choline deficiency co-treated with Folic Acid deficiency] results in increased expression of TMEM71 mRNA (PMID 20938992)
- [the compound deficiency co-treated with Choline deficiency co-treated with Folic Acid deficiency] results in increased expression of TMEM86A mRNA (PMID 20938992)
- [the compound deficiency co-treated with Choline deficiency co-treated with Folic Acid deficiency] results in decreased methylation of TMIE gene (PMID 20938992)
- [the compound deficiency co-treated with Choline deficiency co-treated with Folic Acid deficiency] results in decreased methylation of and results in increased expression of TMPRSS2 (PMID 20938992)
- [the compound deficiency co-treated with Choline deficiency co-treated with Folic Acid deficiency] results in decreased methylation of TMPRSS2 gene (PMID 20938992)
- [the compound deficiency co-treated with Choline deficiency co-treated with Folic Acid deficiency] results in increased expression of TMPRSS2 mRNA (PMID 20938992)
- [the compound deficiency co-treated with Choline deficiency co-treated with Folic Acid deficiency] results in increased expression of TMPRSS4 mRNA (PMID 20938992)
- [the compound deficiency co-treated with Choline deficiency co-treated with Folic Acid deficiency] results in increased expression of TMSB10 mRNA (PMID 20938992)
- [the compound deficiency co-treated with Choline deficiency co-treated with Folic Acid deficiency] results in increased expression of TMSB4X mRNA (PMID 20938992)
- [the compound deficiency co-treated with Choline deficiency co-treated with Folic Acid deficiency] results in decreased expression of TMT1A mRNA (PMID 20938992)
- [the compound deficiency co-treated with Choline deficiency co-treated with Folic Acid deficiency] results in decreased expression of TMTC2 mRNA (PMID 20938992)
- [the compound deficiency co-treated with Choline deficiency co-treated with Folic Acid deficiency] results in decreased methylation of TMUB1 gene (PMID 20938992)
- [the compound deficiency co-treated with Choline deficiency co-treated with Folic Acid deficiency] results in increased methylation of TMX4 gene (PMID 20938992)
- [the compound deficiency co-treated with Choline deficiency co-treated with Folic Acid deficiency] results in increased expression of TNC mRNA (PMID 20938992)
- [3,4,5,3',4'-pentachlorobiphenyl co-treated with the compound deficiency co-treated with Choline deficiency] results in increased expression of TNF mRNA (PMID 28973532)
- [3,4,5,3',4'-pentachlorobiphenyl co-treated with the compound deficiency co-treated with Choline deficiency] results in increased expression of TNF protein (PMID 28973532)
- 5-(3-methoxy-5-(4-methoxystyryl)phenoxy)-2,2-dimethylpentanoic acid analog inhibits the reaction [[the compound deficiency co-treated with Choline deficiency] results in increased expression of TNF protein] (PMID 30745416)
- Atorvastatin inhibits the reaction [[the compound deficiency co-treated with Choline deficiency] results in increased expression of TNF mRNA] (PMID 37023836)
- Atorvastatin inhibits the reaction [[the compound deficiency co-treated with Choline deficiency] results in increased expression of TNF protein] (PMID 37023836)
- Bezafibrate inhibits the reaction [[Choline deficiency co-treated with the compound deficiency] results in increased expression of TNF mRNA] (PMID 18513333)
- Chloroquine inhibits the reaction [Resveratrol inhibits the reaction [[Choline deficiency co-treated with the compound deficiency] results in increased expression of TNF protein]] (PMID 26498332)
- Chloroquine promotes the reaction [[Choline deficiency co-treated with the compound deficiency] results in increased expression of TNF mRNA] (PMID 26498332)
- Chloroquine promotes the reaction [[Choline deficiency co-treated with the compound deficiency] results in increased expression of TNF protein] (PMID 26498332)
- [Choline deficiency co-treated with Folic Acid deficiency co-treated with the compound deficiency] results in increased expression of TNF mRNA (PMID 29127188)
- [Choline deficiency co-treated with the compound deficiency] results in increased expression of TNF mRNA (PMID 18513333, 26498332)
- [Choline deficiency co-treated with the compound deficiency] results in increased expression of TNF protein (PMID 26498332)
- Emodin inhibits the reaction [[the compound deficiency co-treated with Choline deficiency] results in increased expression of TNF mRNA] (PMID 37023836)
- Emodin inhibits the reaction [[the compound deficiency co-treated with Choline deficiency] results in increased expression of TNF protein] (PMID 37023836)
- Fenofibrate inhibits the reaction [[the compound deficiency co-treated with Choline deficiency] results in increased expression of TNF mRNA] (PMID 19593819)
- fuzheng huayu inhibits the reaction [[the compound deficiency co-treated with Choline deficiency] results in increased expression of TNF mRNA] (PMID 38042390)
- [the compound deficiency co-treated with Choline deficiency co-treated with 3,4,5,3',4'-pentachlorobiphenyl] results in increased expression of TNF mRNA (PMID 28163111)
- [the compound deficiency co-treated with Choline deficiency co-treated with aroclor 1260] results in increased expression of TNF mRNA (PMID 28163111)
- [the compound deficiency co-treated with Choline deficiency co-treated with Dietary Fats] promotes the reaction [cyanoginosin LR results in increased expression of TNF protein] (PMID 34416350)
- [the compound deficiency co-treated with Choline deficiency co-treated with Dietary Fats] results in increased expression of TNF protein (PMID 31678261)
- [the compound deficiency co-treated with Choline deficiency co-treated with Folic Acid deficiency] results in increased expression of TNF mRNA (PMID 20938992)
- [the compound deficiency co-treated with Choline deficiency] results in increased expression of TNF mRNA (PMID 19593819, 20697377, 22915297)
- [the compound deficiency co-treated with Choline deficiency] results in increased expression of TNF protein (PMID 30745416, 37023836)
- the compound inhibits the reaction [Acetaminophen results in increased expression of TNF mRNA] (PMID 19739265)
- the compound inhibits the reaction [Acetaminophen results in increased expression of TNF protein] (PMID 19739265)
- obeticholic acid inhibits the reaction [[the compound deficiency co-treated with Choline deficiency] results in increased expression of TNF protein] (PMID 30745416)
- olaparib inhibits the reaction [[the compound deficiency co-treated with Choline deficiency] results in increased expression of TNF mRNA] (PMID 27984176)
- Quercetin inhibits the reaction [[the compound deficiency co-treated with Choline deficiency] results in increased expression of TNF mRNA] (PMID 22915297, 25712622)
- Resveratrol inhibits the reaction [[Choline deficiency co-treated with the compound deficiency] results in increased expression of TNF mRNA] (PMID 26498332)
- Resveratrol inhibits the reaction [[Choline deficiency co-treated with the compound deficiency] results in increased expression of TNF protein] (PMID 26498332)
- Resveratrol inhibits the reaction [[the compound deficiency co-treated with Choline deficiency] results in increased expression of TNF protein] (PMID 30745416)
- rhein inhibits the reaction [[the compound deficiency co-treated with Choline deficiency] results in increased expression of TNF mRNA] (PMID 37023836)
- rhein inhibits the reaction [[the compound deficiency co-treated with Choline deficiency] results in increased expression of TNF protein] (PMID 37023836)
- Smoke affects the reaction [[the compound deficiency co-treated with Choline deficiency co-treated with Dietary Fats] results in increased expression of TNF protein] (PMID 31678261)
- Tamoxifen inhibits the reaction [[the compound deficiency co-treated with Choline deficiency] results in increased expression of TNF mRNA] (PMID 23038002)
- tianhuang inhibits the reaction [[the compound deficiency co-treated with Choline deficiency] results in increased expression of TNF mRNA] (PMID 38042390)
- [the compound deficiency co-treated with Choline deficiency co-treated with Folic Acid deficiency] results in increased expression of TNFAIP3 mRNA (PMID 20938992)
- [the compound deficiency co-treated with Choline deficiency co-treated with Folic Acid deficiency] results in decreased methylation of and results in increased expression of TNFAIP8 (PMID 20938992)
- [the compound deficiency co-treated with Choline deficiency co-treated with Folic Acid deficiency] results in decreased methylation of TNFAIP8 gene (PMID 20938992)
- [the compound deficiency co-treated with Choline deficiency co-treated with Folic Acid deficiency] results in increased expression of TNFAIP8 mRNA (PMID 20938992)
- [the compound deficiency co-treated with Choline deficiency co-treated with Folic Acid deficiency] results in increased expression of TNFAIP8L2 mRNA (PMID 20938992)
- [the compound deficiency co-treated with Choline deficiency co-treated with Folic Acid deficiency] results in decreased methylation of and results in increased expression of TNFRSF10B (PMID 20938992)
- [the compound deficiency co-treated with Choline deficiency co-treated with Folic Acid deficiency] results in decreased methylation of TNFRSF10B gene (PMID 20938992)
- [the compound deficiency co-treated with Choline deficiency co-treated with Folic Acid deficiency] results in increased expression of TNFRSF10B mRNA (PMID 20938992)
- [the compound deficiency co-treated with Choline deficiency co-treated with Folic Acid deficiency] results in increased expression of TNFRSF11A mRNA (PMID 20938992)
- [the compound deficiency co-treated with Choline deficiency co-treated with Folic Acid deficiency] results in increased expression of TNFRSF11B mRNA (PMID 20938992)
- [the compound deficiency co-treated with Choline deficiency co-treated with Folic Acid deficiency] results in increased expression of TNFRSF12A mRNA (PMID 20938992)
- [the compound deficiency co-treated with Choline deficiency co-treated with Folic Acid deficiency] results in increased expression of TNFRSF19 mRNA (PMID 20938992)
- [the compound deficiency co-treated with Choline deficiency co-treated with Folic Acid deficiency] results in increased methylation of TNFRSF19 gene (PMID 20938992)
- [the compound deficiency co-treated with Choline deficiency co-treated with Folic Acid deficiency] results in increased expression of TNFRSF21 mRNA (PMID 20938992)
- [the compound deficiency co-treated with Choline deficiency co-treated with Folic Acid deficiency] results in decreased methylation of TNFRSF25 gene (PMID 20938992)
- [the compound deficiency co-treated with Choline deficiency co-treated with Folic Acid deficiency] results in increased expression of TNFRSF26 mRNA (PMID 20938992)
- [the compound deficiency co-treated with Choline deficiency co-treated with Folic Acid deficiency] results in increased expression of TNFSF13 mRNA (PMID 20938992)
- [the compound deficiency co-treated with Choline deficiency co-treated with Folic Acid deficiency] results in decreased methylation of TNIP1 gene (PMID 20938992)
- [the compound deficiency co-treated with Choline deficiency co-treated with Folic Acid deficiency] results in decreased methylation of TNIP2 gene (PMID 20938992)
- [the compound deficiency co-treated with Choline deficiency co-treated with Folic Acid deficiency] results in increased expression of TNK1 mRNA (PMID 20938992)
- [the compound deficiency co-treated with Choline deficiency co-treated with Folic Acid deficiency] results in decreased expression of TNK2 mRNA (PMID 20938992)
- [the compound deficiency co-treated with Choline deficiency co-treated with Folic Acid deficiency] results in decreased expression of TNKS1BP1 mRNA (PMID 20938992)
- [the compound deficiency co-treated with Choline deficiency co-treated with Folic Acid deficiency] results in decreased expression of TNNC1 mRNA (PMID 20938992)
- [the compound deficiency co-treated with Choline deficiency co-treated with Folic Acid deficiency] results in increased expression of TNNI2 mRNA (PMID 20938992)
- [the compound deficiency co-treated with Choline deficiency co-treated with Folic Acid deficiency] results in increased expression of TNNT2 mRNA (PMID 20938992)
- [the compound deficiency co-treated with Choline deficiency co-treated with Folic Acid deficiency] results in decreased methylation of TNRC6A gene (PMID 20938992)
- [the compound deficiency co-treated with Choline deficiency co-treated with Folic Acid deficiency] results in decreased methylation of TOE1 gene (PMID 20938992)
- [the compound deficiency co-treated with Choline deficiency co-treated with Folic Acid deficiency] results in increased expression of TOMM20 mRNA (PMID 20938992)
- [the compound deficiency co-treated with Choline deficiency co-treated with Folic Acid deficiency] results in increased methylation of TOMM40 gene (PMID 20938992)
- [the compound deficiency co-treated with Choline deficiency co-treated with Folic Acid deficiency] results in decreased methylation of TOP1 gene (PMID 20938992)
- [the compound deficiency co-treated with Choline deficiency co-treated with Folic Acid deficiency] results in increased methylation of and results in decreased expression of TOR1AIP1 (PMID 20938992)
- [the compound deficiency co-treated with Choline deficiency co-treated with Folic Acid deficiency] results in increased methylation of TOR1AIP1 gene (PMID 20938992)
- [the compound deficiency co-treated with Choline deficiency co-treated with Folic Acid deficiency] results in increased expression of TOX mRNA (PMID 20938992)
- [the compound deficiency co-treated with Choline deficiency co-treated with Folic Acid deficiency] results in increased expression of TOX3 mRNA (PMID 20938992)
- [the compound deficiency co-treated with Choline deficiency co-treated with Folic Acid deficiency] results in increased expression of TPCN2 mRNA (PMID 20938992)
- [the compound deficiency co-treated with Choline deficiency co-treated with Folic Acid deficiency] results in increased expression of TPD52 mRNA (PMID 20938992)
- [the compound deficiency co-treated with Choline deficiency co-treated with Folic Acid deficiency] results in increased methylation of TPD52L1 gene (PMID 20938992)
- [the compound deficiency co-treated with Choline deficiency co-treated with Folic Acid deficiency] results in increased expression of TPM1 mRNA (PMID 20938992)
- [the compound deficiency co-treated with Choline deficiency co-treated with Folic Acid deficiency] results in decreased methylation of and results in increased expression of TPM4 (PMID 20938992)
- [the compound deficiency co-treated with Choline deficiency co-treated with Folic Acid deficiency] results in decreased methylation of TPM4 gene (PMID 20938992)
- [the compound deficiency co-treated with Choline deficiency co-treated with Folic Acid deficiency] results in increased expression of TPM4 mRNA (PMID 20938992)
- [the compound deficiency co-treated with Choline deficiency co-treated with Folic Acid deficiency] results in increased methylation of TPP2 gene (PMID 20938992)
- [the compound deficiency co-treated with Choline deficiency co-treated with Folic Acid deficiency] results in decreased methylation of TPRG1L gene (PMID 20938992)
- [the compound deficiency co-treated with Choline deficiency co-treated with Folic Acid deficiency] results in decreased methylation of TPST1 gene (PMID 20938992)
- [the compound deficiency co-treated with Choline deficiency co-treated with Folic Acid deficiency] results in decreased methylation of TPT1 gene (PMID 20938992)
- [the compound deficiency co-treated with Choline deficiency co-treated with Folic Acid deficiency] results in increased expression of TPX2 mRNA (PMID 20938992)
- [the compound deficiency co-treated with Choline deficiency co-treated with Folic Acid deficiency] results in increased methylation of TRA2B gene (PMID 20938992)
- [the compound deficiency co-treated with Choline deficiency co-treated with Folic Acid deficiency] results in increased expression of TRAIP mRNA (PMID 20938992)
- [the compound deficiency co-treated with Choline deficiency co-treated with Folic Acid deficiency] results in decreased expression of TRAK1 mRNA (PMID 20938992)
- [the compound deficiency co-treated with Choline deficiency co-treated with Folic Acid deficiency] results in increased methylation of TRAM2 gene (PMID 20938992)
- [the compound deficiency co-treated with Choline deficiency co-treated with Folic Acid deficiency] results in decreased expression of TRAP1 mRNA (PMID 20938992)
- [the compound deficiency co-treated with Choline deficiency co-treated with Folic Acid deficiency] results in increased expression of TRDMT1 mRNA (PMID 20938992)
- [Choline deficiency co-treated with Folic Acid deficiency co-treated with the compound deficiency] results in increased expression of TREH mRNA (PMID 29127188)
- [the compound deficiency co-treated with Choline deficiency co-treated with Folic Acid deficiency] results in increased expression of TREH mRNA (PMID 20938992)
- [the compound deficiency co-treated with Choline deficiency co-treated with Folic Acid deficiency] results in increased expression of TREM1 mRNA (PMID 20938992)
- [the compound deficiency co-treated with Choline deficiency co-treated with Folic Acid deficiency] results in increased expression of TREM2 mRNA (PMID 20938992)
- [the compound deficiency co-treated with Choline deficiency co-treated with Folic Acid deficiency] results in increased expression of TREML4 mRNA (PMID 20938992)
- [the compound deficiency co-treated with Choline deficiency co-treated with Folic Acid deficiency] results in increased expression of TRERF1 mRNA (PMID 20938992)
- [the compound deficiency co-treated with Choline deficiency co-treated with Folic Acid deficiency] results in increased methylation of TRHDE gene (PMID 20938992)
- [the compound deficiency co-treated with Choline deficiency co-treated with Folic Acid deficiency] results in increased methylation of TRIAP1 gene (PMID 20938992)
- [the compound deficiency co-treated with Choline deficiency co-treated with Folic Acid deficiency] results in decreased expression of TRIB1 mRNA (PMID 20938992)
- [Choline deficiency co-treated with Folic Acid deficiency co-treated with the compound deficiency] results in increased expression of TRIB3 mRNA (PMID 29127188)
- [the compound deficiency co-treated with Choline deficiency co-treated with Folic Acid deficiency] results in decreased methylation of TRIM11 gene (PMID 20938992)
- [the compound deficiency co-treated with Choline deficiency co-treated with Folic Acid deficiency] results in increased expression of TRIM13 mRNA (PMID 20938992)
- [the compound deficiency co-treated with Choline deficiency co-treated with Folic Acid deficiency] results in increased expression of TRIM16 mRNA (PMID 20938992)
- [the compound deficiency co-treated with Choline deficiency co-treated with Folic Acid deficiency] results in increased expression of TRIM24 mRNA (PMID 20938992)
- [the compound deficiency co-treated with Choline deficiency co-treated with Folic Acid deficiency] results in increased expression of TRIM27 mRNA (PMID 20938992)
- [the compound deficiency co-treated with Choline deficiency co-treated with Folic Acid deficiency] results in increased expression of TRIM29 mRNA (PMID 20938992)
- [the compound deficiency co-treated with Choline deficiency co-treated with Folic Acid deficiency] results in increased expression of TRIM35 mRNA (PMID 20938992)
- [the compound deficiency co-treated with Choline deficiency co-treated with Folic Acid deficiency] results in increased expression of TRIM36 mRNA (PMID 20938992)
- [the compound deficiency co-treated with Choline deficiency co-treated with Folic Acid deficiency] results in decreased methylation of TRIM41 gene (PMID 20938992)
- [the compound deficiency co-treated with Choline deficiency co-treated with Folic Acid deficiency] results in decreased methylation of TRIM45 gene (PMID 20938992)
- [the compound deficiency co-treated with Choline deficiency co-treated with Folic Acid deficiency] results in increased expression of TRIM6 mRNA (PMID 20938992)
- [the compound deficiency co-treated with Choline deficiency co-treated with Folic Acid deficiency] results in decreased methylation of TRIM71 gene (PMID 20938992)
- [the compound deficiency co-treated with Choline deficiency co-treated with Folic Acid deficiency] results in increased methylation of TRIO gene (PMID 20938992)
- [the compound deficiency co-treated with Choline deficiency co-treated with Folic Acid deficiency] results in decreased methylation of TRIP12 gene (PMID 20938992)

Compound: Methionine (MeSH D008715)
